Text mining of the figure suggests these Homo sapiens genes: EPO, TIMP1, EPX, VEGFA, VEGFB, VEGFC, VEGFD, PGF, SLC2A1, HIF1A, CRK, MAPK14, MAPK1, AIMP2, GRAP2, AHSA1, POLDIP2, MAPK11, MAPK12, MAPK13, MAPK3, SLC45A3, SUCNR1, OXGR1

Caption: Succinate and αKG accumulation and signaling via GPR91 and GPR99 in response to cell or mitochondrial stress. An accelerated citric acid (TCA) cycle leads to significant succinate and αKG accumulation in the mitochondria and to the backleak of succinate and αKG into the cytosol and local interstitium via dicarboxylate carriers and organic anion transporters for both the mitochondrial and plasma membranes. GPR91 and GPR99 activation is linked to Gi/o- and Gq-mediated intracellular signaling pathways that involve, for example, IP3 and Ca2+, cAMP, and mitogen-activated protein kinases p38 and ERK1/2. Such activation may be involved in the cell stress response to hypoxia (parallel to and independent of the classic HIF pathway) and various metabolic stimuli. However, the overactivation of these normally protective signaling pathways may lead to the development of pathology. Abbreviations: αKG, α-ketoglutarate; EPO, erythropoietin; GLUT1, glucose transporter 1; HIF, hypoxia-inducible factor; IP3, inositol trisphosphate; TCA, tricarboxylic acid; VEGF, vascular endothelial growth factor. Adapted with permission from Peti-Peterdi ().
Paper: Regulation of Vascular and Renal Function by Metabolite Receptors. János Peti-Peterdi, et al. Annu Rev Physiol. ;78:391-414. PMC4816438, F2
Pathway figure: Succinate and AKG accumulation and signaling via GPR91 and GPR99 in response to cell or mitochondrial stress
